# ydaDEFG

Organism: Bacillus subtilis 168
Source: DBTBS 4.1

Genes
Genes Synonyms Direction Genome position Function COG ID
ydaD
+ 471709..472569 COG1028IQR
ydaE
+ 472585..473088 COG3822R
ydaF
+ 473174..473725 COG1670J
ydaG yzzA + 473803..474225 COG3871R

Operon evidence: Northern blotting (2.8 kb and 3.3 kb transcripts)
Reference: Petersohn A, et al. (1999)
Comments: The readthrough terminator downstream of ydaE leads to a 1.6 kb transcript. Both ydaDEFG transcripts terminate before reaching ydaH. An internal promoter in front of ydaG leads to monocistronic ydaG transcripts of 0.47 kb, 0.6 kb, and 0.9 kb. A 1.6 kb ydaFG transcript was also detected.

Promoters

Binding factor Regulation Location Absolute position Binding seq.(cis-element) Experimental evidence
SigB Promoter -40:+5 471639..471683 AGCCATGTTTATCCAAAGAGTGTGTGAGGTACACAACAAATAGAC Petersohn A, et al. (1999): PE NB 2D-gel
SigB Promoter -36:+4 473739..473778 TTGTTTAAATCTTCCCCGGATGTGGAAAAGTAACAGCGGA Petersohn A, et al. (1999): PE NB 2D-gel

Terminator

Terminator sequence Absolute position Position from stop codon Free energy [kcal/mol] Downstream of
ACAAACCGCCCGGCGTACGCCGGACGGTTTTTTTATTGCAAA
     >>>>>>>>>    <<<<<<<<<
474621..474642
396..417
-15.3
ydaG
TATAAGGATGGGCTTAACAGCCCATCCTTTTTGTATTGAAAA
     >>>>>>>>>    <<<<<<<<<
473089..473110
1..22
-15.5
ydaE
